Melanocortin receptor 3
Homo sapiens, CORUM

Melanocortin receptors 1 (MC1) and MC3 form homo- and heterodimers, when expressed in Cos-7 cells. Treatment with agonist, partial agonist or antagonists did not modify the BRET(2) signal for any of the receptor pairs studied, suggesting that the dimerization is not regulated by ligand binding. Rather the results indicate that melanocortin receptors exist as constitutively pre-formed dimers (PMID: 15582585). Melanocortin 3 and 4 receptors (MC3R and MC4R) are known to play an essential role in hypothalamic weight regulation (PMID: 20054210).

Synonyms: MC3R homodimer
Functions: melanocortin receptor activity; G protein-coupled receptor signaling pathway; energy homeostasis
Disease: Mutations in the MC3R are a rare cause of obesity (PMID: 20054210).
Cell line: Cos-7 cells
Purification: bioluminescence resonance energy transfer
Reference: PMID 15582585

Subunits (1):
- MC3R (melanocortin 3 receptor): Melanocortin receptor 3; 2 copies
